Reaction pattern (SMIRKS) and its reactant and product patterns
[!#8:5]~[#7:4](~[!#8:6])-[#6:3](-[#8:1]([H]))-[#6,#7:2]
[!#8:5]~[#7:4]~[!#8:6].[#6,#7:2]-[#6:3]=[O:1]

Rule Hydroxyaminal + Hemiaminal > Amine + Amide + Amine + Aldehyde: [!#8:5]~[#7:4](~[!#8:6])-[#6:3](-[#8:1]([H]))-[#6,#7:2]>>[!#8:5]~[#7:4]~[!#8:6].[#6,#7:2]-[#6:3]=[O:1]